Caption: Degradation of dhurrin in S. bicolor as a response to wounding and the proposed pathway for in vivo turnover of dhurrin avoiding concomitant release of hydrogen cyanide with the NIT4B2/A heterocomplex as a key enzyme.
Paper: Evolution of heteromeric nitrilase complexes in Poaceae with new functions in nitrile metabolism. Roland Jenrich, et al. Proc Natl Acad Sci U S A. 2007 Nov 20;104(47):18848-18853. PMC2141865, F8
Pathway figure: Degradation of dhurrin in S
